Reactions recorded in HMDB (Homo sapiens)

5,14-dihydroxy-6-(4-hydroxy-3-methylbut-2-en-1-yl)-7,12-dimethyl-10-oxo-2,9-dioxatricyclo[9.4.0.0³,⁸]pentadeca-1(11),3(8),4,6,12,14-hexaene-15-carboxylic acid = 5,14-dihydroxy-7,12-dimethyl-6-[3-methyl-4-(sulfooxy)but-2-en-1-yl]-10-oxo-2,9-dioxatricyclo[9.4.0.0³,⁸]pentadeca-1(11),3(8),4,6,12,14-hexaene-15-carboxylic acid
5,14-dihydroxy-6-(4-hydroxy-3-methylbut-2-en-1-yl)-7,12-dimethyl-2,9-dioxatricyclo[9.4.0.0³,⁸]pentadeca-1(11),3(8),4,6,12,14-hexaen-10-one = 3,4,5-trihydroxy-6-{[14-hydroxy-6-(4-hydroxy-3-methylbut-2-en-1-yl)-7,12-dimethyl-10-oxo-2,9-dioxatricyclo[9.4.0.0³,⁸]pentadeca-1(11),3(8),4,6,12,14-hexaen-5-yl]oxy}oxane-2-carboxylic acid
5,14-dihydroxy-6-(4-hydroxy-3-methylbut-2-en-1-yl)-7,12-dimethyl-2,9-dioxatricyclo[9.4.0.0³,⁸]pentadeca-1(11),3(8),4,6,12,14-hexaen-10-one = 3,4,5-trihydroxy-6-{[5-hydroxy-6-(4-hydroxy-3-methylbut-2-en-1-yl)-7,12-dimethyl-10-oxo-2,9-dioxatricyclo[9.4.0.0³,⁸]pentadeca-1(11),3(8),4,6,12,14-hexaen-14-yl]oxy}oxane-2-carboxylic acid
5,14-dihydroxy-6-(4-hydroxy-3-methylbut-2-en-1-yl)-7,12-dimethyl-2,9-dioxatricyclo[9.4.0.0³,⁸]pentadeca-1(11),3(8),4,6,12,14-hexaen-10-one = [(4-{5,14-dihydroxy-7,12-dimethyl-10-oxo-2,9-dioxatricyclo[9.4.0.0³,⁸]pentadeca-1(11),3(8),4,6,12,14-hexaen-6-yl}-2-methylbut-2-en-1-yl)oxy]sulfonic acid
(5-{[4-(dimethyliminiumyl)cyclohexa-2,5-dien-1-ylidene][4-(methylamino)phenyl]methyl}-6-oxo-7-sulfo-2,6-dihydronaphthalen-2-ylidene)(hydroxy)-λ⁶-sulfanoylolate = 6-[(1-{[4-(dimethyliminiumyl)cyclohexa-2,5-dien-1-ylidene][4-(methylamino)phenyl]methyl}-3,6-disulfonaphthalen-2-yl)oxy]-3,4,5-trihydroxyoxane-2-carboxylate
6-[dihydroxy(oxo)-λ⁶-sulfanylidene]-1-{[4-(dimethylamino)phenyl][4-(dimethyliminiumyl)cyclohexa-2,5-dien-1-ylidene]methyl}-7-oxo-3-sulfo-6,7-dihydronaphthalen-2-olate = 6-({3-[dihydroxy(oxo)-λ⁶-sulfanylidene]-8-{[4-(dimethylamino)phenyl][4-(dimethyliminiumyl)cyclohexa-2,5-dien-1-ylidene]methyl}-7-oxo-6-sulfo-3,7-dihydronaphthalen-2-yl}oxy)-3,4,5-trihydroxyoxane-2-carboxylate
6-[dihydroxy(oxo)-λ⁶-sulfanylidene]-1-{[4-(dimethylamino)phenyl][4-(dimethyliminiumyl)cyclohexa-2,5-dien-1-ylidene]methyl}-7-oxo-3-sulfo-6,7-dihydronaphthalen-2-olate = 6-({3-[dihydroxy(oxo)-λ⁶-sulfanylidene]-1-{[4-(dimethylamino)phenyl][4-(dimethyliminiumyl)cyclohexa-2,5-dien-1-ylidene]methyl}-7-oxo-6-sulfo-3,7-dihydronaphthalen-2-yl}oxy)-3,4,5-trihydroxyoxane-2-carboxylate
(5-{[5-(dimethylamino)-7-oxabicyclo[4.1.0]hepta-2,4-dien-2-yl][4-(dimethyliminiumyl)cyclohexa-2,5-dien-1-ylidene]methyl}-6-oxo-7-sulfo-2,6-dihydronaphthalen-2-ylidene)(hydroxy)-λ⁶-sulfanoylolate = 3-[(6-carboxy-3,4,5-trihydroxyoxan-2-yl)oxy]-4-{[5-(dimethylamino)-7-oxabicyclo[4.1.0]hepta-2,4-dien-2-yl][4-(dimethyliminiumyl)cyclohexa-2,5-dien-1-ylidene]methyl}-7-sulfonaphthalene-2-sulfonate
3-[dihydroxy(oxo)-λ⁶-sulfanylidene]-8-{[4-(dimethylamino)phenyl][4-(dimethyliminiumyl)cyclohexa-2,5-dien-1-ylidene]methyl}-7-oxo-6-sulfo-3,7-dihydronaphthalen-1-olate = 6-({3-[dihydroxy(oxo)-λ⁶-sulfanylidene]-8-{[4-(dimethylamino)phenyl][4-(dimethyliminiumyl)cyclohexa-2,5-dien-1-ylidene]methyl}-7-oxo-6-sulfo-3,7-dihydronaphthalen-1-yl}oxy)-3,4,5-trihydroxyoxane-2-carboxylate
3-[dihydroxy(oxo)-λ⁶-sulfanylidene]-8-{[4-(dimethylamino)phenyl][4-(dimethyliminiumyl)cyclohexa-2,5-dien-1-ylidene]methyl}-7-oxo-6-sulfo-3,7-dihydronaphthalen-1-olate = 3-[(6-carboxy-3,4,5-trihydroxyoxan-2-yl)oxy]-4-{[4-(dimethylamino)phenyl][4-(dimethyliminiumyl)cyclohexa-2,5-dien-1-ylidene]methyl}-5-hydroxy-7-sulfonaphthalene-2-sulfonate
(2-{[4-(dimethylamino)phenyl][4-(dimethyliminiumyl)cyclohexa-2,5-dien-1-ylidene]methyl}-3-oxo-7-sulfo-1aH,3H,4H,7aH-naphtho[1,2-b]oxiren-4-ylidene)(hydroxy)-λ⁶-sulfanoylolate = 3-[(6-carboxy-3,4,5-trihydroxyoxan-2-yl)oxy]-2-{[4-(dimethylamino)phenyl][4-(dimethyliminiumyl)cyclohexa-2,5-dien-1-ylidene]methyl}-4-sulfo-1aH,7aH-naphtho[1,2-b]oxirene-7-sulfonate
6-({6-[dihydroxy(oxo)-λ⁶-sulfanylidene]-2-oxo-3-sulfo-2,6-dihydronaphthalen-1-yl}[4-(dimethylamino)phenyl]methylidene)-3-(dimethyliminiumyl)cyclohexa-1,4-dien-1-olate = 6-[2-({6-[dihydroxy(oxo)-λ⁶-sulfanylidene]-2-oxo-3-sulfo-2,6-dihydronaphthalen-1-yl}[4-(dimethyliminiumyl)cyclohexa-2,5-dien-1-ylidene]methyl)-5-(dimethylamino)phenoxy]-3,4,5-trihydroxyoxane-2-carboxylate
3,5,7-trihydroxy-2-(4-methoxyphenyl)-8-(3-methylbut-2-en-1-yl)-3,4-dihydro-2H-1-benzopyran-4-one = 6-{[3,7-dihydroxy-2-(4-methoxyphenyl)-8-(3-methylbut-2-en-1-yl)-4-oxo-3,4-dihydro-2H-1-benzopyran-5-yl]oxy}-3,4,5-trihydroxyoxane-2-carboxylic acid
3,5,7-trihydroxy-2-(4-methoxyphenyl)-8-(3-methylbut-2-en-1-yl)-3,4-dihydro-2H-1-benzopyran-4-one = 6-{[3,5-dihydroxy-2-(4-methoxyphenyl)-8-(3-methylbut-2-en-1-yl)-4-oxo-3,4-dihydro-2H-1-benzopyran-7-yl]oxy}-3,4,5-trihydroxyoxane-2-carboxylic acid
4-{5-hydroxy-2-oxa-6,11-diazatetracyclo[7.5.2.0⁴,¹⁵.0¹²,¹⁶]hexadeca-1(15),5,9,12(16),13-pentaen-3-yl}benzene-1,2-diol = 3,4,5-trihydroxy-6-(2-hydroxy-4-{5-hydroxy-2-oxa-6,11-diazatetracyclo[7.5.2.0⁴,¹⁵.0¹²,¹⁶]hexadeca-1(15),5,9,12(16),13-pentaen-3-yl}phenoxy)oxane-2-carboxylic acid
4-{5-hydroxy-2-oxa-6,11-diazatetracyclo[7.5.2.0⁴,¹⁵.0¹²,¹⁶]hexadeca-1(15),5,9,12(16),13-pentaen-3-yl}benzene-1,2-diol = 3,4,5-trihydroxy-6-(2-hydroxy-5-{5-hydroxy-2-oxa-6,11-diazatetracyclo[7.5.2.0⁴,¹⁵.0¹²,¹⁶]hexadeca-1(15),5,9,12(16),13-pentaen-3-yl}phenoxy)oxane-2-carboxylic acid
4-{5-hydroxy-2-oxa-6,11-diazatetracyclo[7.5.2.0⁴,¹⁵.0¹²,¹⁶]hexadeca-1(15),5,9,12(16),13-pentaen-3-yl}benzene-1,2-diol = (2-hydroxy-5-{5-hydroxy-2-oxa-6,11-diazatetracyclo[7.5.2.0⁴,¹⁵.0¹²,¹⁶]hexadeca-1(15),5,9,12(16),13-pentaen-3-yl}phenyl)oxidanesulfonic acid
5-{5-hydroxy-2-oxa-6,11-diazatetracyclo[7.5.2.0⁴,¹⁵.0¹²,¹⁶]hexadeca-1(15),5,9,12(16),13-pentaen-3-yl}-3-methoxybenzene-1,2-diol = 3,4,5-trihydroxy-6-(2-hydroxy-5-{5-hydroxy-2-oxa-6,11-diazatetracyclo[7.5.2.0⁴,¹⁵.0¹²,¹⁶]hexadeca-1(15),5,9,12(16),13-pentaen-3-yl}-3-methoxyphenoxy)oxane-2-carboxylic acid
5-{5-hydroxy-2-oxa-6,11-diazatetracyclo[7.5.2.0⁴,¹⁵.0¹²,¹⁶]hexadeca-1(15),5,9,12(16),13-pentaen-3-yl}-3-methoxybenzene-1,2-diol = 3,4,5-trihydroxy-6-(2-hydroxy-4-{5-hydroxy-2-oxa-6,11-diazatetracyclo[7.5.2.0⁴,¹⁵.0¹²,¹⁶]hexadeca-1(15),5,9,12(16),13-pentaen-3-yl}-6-methoxyphenoxy)oxane-2-carboxylic acid
5-{5-hydroxy-2-oxa-6,11-diazatetracyclo[7.5.2.0⁴,¹⁵.0¹²,¹⁶]hexadeca-1(15),5,9,12(16),13-pentaen-3-yl}-3-methoxybenzene-1,2-diol = (2-hydroxy-4-{5-hydroxy-2-oxa-6,11-diazatetracyclo[7.5.2.0⁴,¹⁵.0¹²,¹⁶]hexadeca-1(15),5,9,12(16),13-pentaen-3-yl}-6-methoxyphenyl)oxidanesulfonic acid
5-{5-hydroxy-2-oxa-6,11-diazatetracyclo[7.5.2.0⁴,¹⁵.0¹²,¹⁶]hexadeca-1(15),5,9,12(16),13-pentaen-3-yl}-3-methoxybenzene-1,2-diol = 3-(4-hydroxy-3,5-dimethoxyphenyl)-2-oxa-6,11-diazatetracyclo[7.5.2.0⁴,¹⁵.0¹²,¹⁶]hexadeca-1(15),5,9,12(16),13-pentaen-5-ol
3-(4-hydroxy-3-methoxyphenyl)-2-oxa-6,11-diazatetracyclo[7.5.2.0⁴,¹⁵.0¹²,¹⁶]hexadeca-1(15),5,9,12(16),13-pentaene-5,7-diol = 6-(4-{5,7-dihydroxy-2-oxa-6,11-diazatetracyclo[7.5.2.0⁴,¹⁵.0¹²,¹⁶]hexadeca-1(15),5,9,12(16),13-pentaen-3-yl}-2-methoxyphenoxy)-3,4,5-trihydroxyoxane-2-carboxylic acid
3-(4-hydroxy-3-methoxyphenyl)-2-oxa-6,11-diazatetracyclo[7.5.2.0⁴,¹⁵.0¹²,¹⁶]hexadeca-1(15),5,9,12(16),13-pentaene-5,7-diol = (4-{5,7-dihydroxy-2-oxa-6,11-diazatetracyclo[7.5.2.0⁴,¹⁵.0¹²,¹⁶]hexadeca-1(15),5,9,12(16),13-pentaen-3-yl}-2-methoxyphenyl)oxidanesulfonic acid
3-(4-hydroxy-3-methoxyphenyl)-2-oxa-6,11-diazatetracyclo[7.5.2.0⁴,¹⁵.0¹²,¹⁶]hexadeca-1(15),5,9,12(16),13-pentaene-5,8-diol = 6-(4-{5,8-dihydroxy-2-oxa-6,11-diazatetracyclo[7.5.2.0⁴,¹⁵.0¹²,¹⁶]hexadeca-1(15),5,9,12(16),13-pentaen-3-yl}-2-methoxyphenoxy)-3,4,5-trihydroxyoxane-2-carboxylic acid
3-(4-hydroxy-3-methoxyphenyl)-2-oxa-6,11-diazatetracyclo[7.5.2.0⁴,¹⁵.0¹²,¹⁶]hexadeca-1(15),5,9,12(16),13-pentaene-5,8-diol = (4-{5,8-dihydroxy-2-oxa-6,11-diazatetracyclo[7.5.2.0⁴,¹⁵.0¹²,¹⁶]hexadeca-1(15),5,9,12(16),13-pentaen-3-yl}-2-methoxyphenyl)oxidanesulfonic acid
3-(4-hydroxy-3-methoxyphenyl)-2-oxa-6,11-diazatetracyclo[7.5.2.0⁴,¹⁵.0¹²,¹⁶]hexadeca-1(15),5,9,12(16),13-pentaene-5,8-diol = [5-hydroxy-3-(4-hydroxy-3-methoxyphenyl)-2-oxa-6,11-diazatetracyclo[7.5.2.0⁴,¹⁵.0¹²,¹⁶]hexadeca-1(15),5,9,12(16),13-pentaen-8-yl]oxidanesulfonic acid
3-(4-hydroxy-3-methoxyphenyl)-2-oxa-6,11-diazatetracyclo[7.5.2.0⁴,¹⁵.0¹²,¹⁶]hexadeca-1(15),5,9,12(16),13-pentaene-4,5-diol = 6-(4-{4,5-dihydroxy-2-oxa-6,11-diazatetracyclo[7.5.2.0⁴,¹⁵.0¹²,¹⁶]hexadeca-1(15),5,9,12(16),13-pentaen-3-yl}-2-methoxyphenoxy)-3,4,5-trihydroxyoxane-2-carboxylic acid
3-(4-hydroxy-3-methoxyphenyl)-2-oxa-6,11-diazatetracyclo[7.5.2.0⁴,¹⁵.0¹²,¹⁶]hexadeca-1(15),5,9,12(16),13-pentaene-4,5-diol = (4-{4,5-dihydroxy-2-oxa-6,11-diazatetracyclo[7.5.2.0⁴,¹⁵.0¹²,¹⁶]hexadeca-1(15),5,9,12(16),13-pentaen-3-yl}-2-methoxyphenyl)oxidanesulfonic acid
4-hydroxy-4-{5-hydroxy-2-oxa-6,11-diazatetracyclo[7.5.2.0⁴,¹⁵.0¹²,¹⁶]hexadeca-1(15),5,9,12(16),13-pentaen-3-yl}-2-methoxycyclohexa-2,5-dien-1-one = 3,4,5-trihydroxy-6-[(1-{5-hydroxy-2-oxa-6,11-diazatetracyclo[7.5.2.0⁴,¹⁵.0¹²,¹⁶]hexadeca-1(15),5,9,12(16),13-pentaen-3-yl}-3-methoxy-4-oxocyclohexa-2,5-dien-1-yl)oxy]oxane-2-carboxylic acid
8-(2-aminoethyl)-1-hydroxy-2-(4-hydroxy-3-methoxyphenyl)-1H,2H,6H-furo[3,2-e]indole-1-carboxylic acid = 8-(2-aminoethyl)-2-{4-[(6-carboxy-3,4,5-trihydroxyoxan-2-yl)oxy]-3-methoxyphenyl}-1-hydroxy-1H,2H,6H-furo[3,2-e]indole-1-carboxylic acid
8-(2-aminoethyl)-1-hydroxy-2-(4-hydroxy-3-methoxyphenyl)-1H,2H,6H-furo[3,2-e]indole-1-carboxylic acid = 6-[8-(2-aminoethyl)-1-hydroxy-2-(4-hydroxy-3-methoxyphenyl)-1H,2H,6H-furo[3,2-e]indole-1-carbonyloxy]-3,4,5-trihydroxyoxane-2-carboxylic acid
8-(2-aminoethyl)-2-(3,4-dihydroxy-5-methoxyphenyl)-1H,2H,6H-furo[3,2-e]indole-1-carboxylic acid = 8-(2-aminoethyl)-2-{3-[(6-carboxy-3,4,5-trihydroxyoxan-2-yl)oxy]-4-hydroxy-5-methoxyphenyl}-1H,2H,6H-furo[3,2-e]indole-1-carboxylic acid
8-(2-aminoethyl)-2-(3,4-dihydroxy-5-methoxyphenyl)-1H,2H,6H-furo[3,2-e]indole-1-carboxylic acid = 8-(2-aminoethyl)-2-{4-[(6-carboxy-3,4,5-trihydroxyoxan-2-yl)oxy]-3-hydroxy-5-methoxyphenyl}-1H,2H,6H-furo[3,2-e]indole-1-carboxylic acid
8-(2-aminoethyl)-2-(3,4-dihydroxy-5-methoxyphenyl)-1H,2H,6H-furo[3,2-e]indole-1-carboxylic acid = 6-[8-(2-aminoethyl)-2-(3,4-dihydroxy-5-methoxyphenyl)-1H,2H,6H-furo[3,2-e]indole-1-carbonyloxy]-3,4,5-trihydroxyoxane-2-carboxylic acid
8-(2-aminoethyl)-2-(1-hydroxy-3-methoxy-4-oxocyclohexa-2,5-dien-1-yl)-1H,2H,6H-furo[3,2-e]indole-1-carboxylic acid = 8-(2-aminoethyl)-2-{1-[(6-carboxy-3,4,5-trihydroxyoxan-2-yl)oxy]-3-methoxy-4-oxocyclohexa-2,5-dien-1-yl}-1H,2H,6H-furo[3,2-e]indole-1-carboxylic acid
8-(2-aminoethyl)-2-(1-hydroxy-3-methoxy-4-oxocyclohexa-2,5-dien-1-yl)-1H,2H,6H-furo[3,2-e]indole-1-carboxylic acid = 6-[8-(2-aminoethyl)-2-(1-hydroxy-3-methoxy-4-oxocyclohexa-2,5-dien-1-yl)-1H,2H,6H-furo[3,2-e]indole-1-carbonyloxy]-3,4,5-trihydroxyoxane-2-carboxylic acid
N-[2-hydroxy-2-(4-methoxyphenyl)ethyl]-3-phenyloxirane-2-carboximidic acid = 2-amino-4-({1-[(carboxymethyl)-C-hydroxycarbonimidoyl]-2-[(2-hydroxy-2-{[2-hydroxy-2-(4-methoxyphenyl)ethyl]-C-hydroxycarbonimidoyl}-1-phenylethyl)sulfanyl]ethyl}-C-hydroxycarbonimidoyl)butanoic acid
N-[2-hydroxy-2-(4-methoxyphenyl)ethyl]-3-phenyloxirane-2-carboximidic acid = 2-amino-4-({1-[(carboxymethyl)-C-hydroxycarbonimidoyl]-2-[(2-hydroxy-1-{[2-hydroxy-2-(4-methoxyphenyl)ethyl]-C-hydroxycarbonimidoyl}-2-phenylethyl)sulfanyl]ethyl}-C-hydroxycarbonimidoyl)butanoic acid
(2E)-N-[2-hydroxy-2-(1-hydroxy-4-oxocyclohexa-2,5-dien-1-yl)ethyl]-3-phenylprop-2-enimidic acid = 3,4,5-trihydroxy-6-{[1-(1-hydroxy-2-{[(2E)-1-hydroxy-3-phenylprop-2-en-1-ylidene]amino}ethyl)-4-oxocyclohexa-2,5-dien-1-yl]oxy}oxane-2-carboxylic acid
(2E)-N-[2-hydroxy-2-(1-hydroxy-4-oxocyclohexa-2,5-dien-1-yl)ethyl]-3-phenylprop-2-enimidic acid = 3,4,5-trihydroxy-6-(2-{[(2E)-1-hydroxy-3-phenylprop-2-en-1-ylidene]amino}-1-(1-hydroxy-4-oxocyclohexa-2,5-dien-1-yl)ethoxy)oxane-2-carboxylic acid
N-(4-aminobutyl)-3-(4-hydroxyphenyl)oxirane-2-carboximidic acid = 2-amino-4-{[2-({2-[(4-aminobutyl)-C-hydroxycarbonimidoyl]-2-hydroxy-1-(4-hydroxyphenyl)ethyl}sulfanyl)-1-[(carboxymethyl)-C-hydroxycarbonimidoyl]ethyl]-C-hydroxycarbonimidoyl}butanoic acid
N-(4-aminobutyl)-3-(4-hydroxyphenyl)oxirane-2-carboximidic acid = 2-amino-4-{[2-({1-[(4-aminobutyl)-C-hydroxycarbonimidoyl]-2-hydroxy-2-(4-hydroxyphenyl)ethyl}sulfanyl)-1-[(carboxymethyl)-C-hydroxycarbonimidoyl]ethyl]-C-hydroxycarbonimidoyl}butanoic acid
N-(4-amino-2-hydroxybutyl)-3-(4-hydroxyphenyl)oxirane-2-carboximidic acid = 2-amino-4-{[2-({2-[(4-amino-2-hydroxybutyl)-C-hydroxycarbonimidoyl]-2-hydroxy-1-(4-hydroxyphenyl)ethyl}sulfanyl)-1-[(carboxymethyl)-C-hydroxycarbonimidoyl]ethyl]-C-hydroxycarbonimidoyl}butanoic acid
N-(4-amino-2-hydroxybutyl)-3-(4-hydroxyphenyl)oxirane-2-carboximidic acid = 2-amino-4-{[2-({1-[(4-amino-2-hydroxybutyl)-C-hydroxycarbonimidoyl]-2-hydroxy-2-(4-hydroxyphenyl)ethyl}sulfanyl)-1-[(carboxymethyl)-C-hydroxycarbonimidoyl]ethyl]-C-hydroxycarbonimidoyl}butanoic acid
N-(4-aminobutyl)-3-(4-hydroxy-3-methoxyphenyl)oxirane-2-carboximidic acid = 2-amino-4-{[2-({1-[(4-aminobutyl)-C-hydroxycarbonimidoyl]-2-hydroxy-2-(4-hydroxy-3-methoxyphenyl)ethyl}sulfanyl)-1-[(carboxymethyl)-C-hydroxycarbonimidoyl]ethyl]-C-hydroxycarbonimidoyl}butanoic acid
N-(4-aminobutyl)-3-(4-hydroxy-3-methoxyphenyl)oxirane-2-carboximidic acid = 2-amino-4-{[2-({2-[(4-aminobutyl)-C-hydroxycarbonimidoyl]-2-hydroxy-1-(4-hydroxy-3-methoxyphenyl)ethyl}sulfanyl)-1-[(carboxymethyl)-C-hydroxycarbonimidoyl]ethyl]-C-hydroxycarbonimidoyl}butanoic acid
N-(4-aminobutyl)-3-(4-hydroxy-3,5-dimethoxyphenyl)oxirane-2-carboximidic acid = 2-amino-4-{[2-({1-[(4-aminobutyl)-C-hydroxycarbonimidoyl]-2-hydroxy-2-(4-hydroxy-3,5-dimethoxyphenyl)ethyl}sulfanyl)-1-[(carboxymethyl)-C-hydroxycarbonimidoyl]ethyl]-C-hydroxycarbonimidoyl}butanoic acid
N-(4-aminobutyl)-3-(4-hydroxy-3,5-dimethoxyphenyl)oxirane-2-carboximidic acid = 2-amino-4-{[2-({2-[(4-aminobutyl)-C-hydroxycarbonimidoyl]-2-hydroxy-1-(4-hydroxy-3,5-dimethoxyphenyl)ethyl}sulfanyl)-1-[(carboxymethyl)-C-hydroxycarbonimidoyl]ethyl]-C-hydroxycarbonimidoyl}butanoic acid
N-(4-amino-2-hydroxybutyl)-3-(4-hydroxy-3-methoxyphenyl)oxirane-2-carboximidic acid = 2-amino-4-{[2-({1-[(4-amino-2-hydroxybutyl)-C-hydroxycarbonimidoyl]-2-hydroxy-2-(4-hydroxy-3-methoxyphenyl)ethyl}sulfanyl)-1-[(carboxymethyl)-C-hydroxycarbonimidoyl]ethyl]-C-hydroxycarbonimidoyl}butanoic acid
N-(4-amino-2-hydroxybutyl)-3-(4-hydroxy-3-methoxyphenyl)oxirane-2-carboximidic acid = 2-amino-4-{[2-({2-[(4-amino-2-hydroxybutyl)-C-hydroxycarbonimidoyl]-2-hydroxy-1-(4-hydroxy-3-methoxyphenyl)ethyl}sulfanyl)-1-[(carboxymethyl)-C-hydroxycarbonimidoyl]ethyl]-C-hydroxycarbonimidoyl}butanoic acid
N-(3-aminopropyl)-N-{4-[(3-aminopropyl)amino]butyl}-3-(4-hydroxy-3,5-dimethoxyphenyl)propanamide = 6-(4-{2-[(3-aminopropyl)({4-[(3-aminopropyl)amino]butyl})carbamoyl]ethyl}-2,6-dimethoxyphenoxy)-3,4,5-trihydroxyoxane-2-carboxylic acid
N-{4-[(3-amino-2-hydroxypropyl)amino]butyl}-N-(3-aminopropyl)-3-(4-hydroxy-3,5-dimethoxyphenyl)prop-2-enamide = 6-{4-[2-({4-[(3-amino-2-hydroxypropyl)amino]butyl}(3-aminopropyl)carbamoyl)eth-1-en-1-yl]-2,6-dimethoxyphenoxy}-3,4,5-trihydroxyoxane-2-carboxylic acid
N-{4-[(3-amino-2-hydroxypropyl)amino]butyl}-N-(3-aminopropyl)-3-(4-hydroxy-3,5-dimethoxyphenyl)prop-2-enamide = {4-[2-({4-[(3-amino-2-hydroxypropyl)amino]butyl}(3-aminopropyl)carbamoyl)eth-1-en-1-yl]-2,6-dimethoxyphenyl}oxidanesulfonic acid
N-{4-[(3-amino-2-hydroxypropyl)amino]butyl}-N-(3-aminopropyl)-3-(4-hydroxy-3,5-dimethoxyphenyl)prop-2-enamide = {[1-amino-3-({4-[N-(3-aminopropyl)-3-(4-hydroxy-3,5-dimethoxyphenyl)prop-2-enamido]butyl}amino)propan-2-yl]oxy}sulfonic acid
N-(3-aminopropyl)-N-{4-[(3-aminopropyl)amino]-3-hydroxybutyl}-3-(4-hydroxy-3,5-dimethoxyphenyl)prop-2-enamide = 6-(4-{2-[(3-aminopropyl)({4-[(3-aminopropyl)amino]-3-hydroxybutyl})carbamoyl]eth-1-en-1-yl}-2,6-dimethoxyphenoxy)-3,4,5-trihydroxyoxane-2-carboxylic acid
N-(3-aminopropyl)-N-{4-[(3-aminopropyl)amino]-3-hydroxybutyl}-3-(4-hydroxy-3,5-dimethoxyphenyl)prop-2-enamide = (4-{2-[(3-aminopropyl)({4-[(3-aminopropyl)amino]-3-hydroxybutyl})carbamoyl]eth-1-en-1-yl}-2,6-dimethoxyphenyl)oxidanesulfonic acid
N-(3-aminopropyl)-N-{4-[(3-aminopropyl)amino]-3-hydroxybutyl}-3-(4-hydroxy-3,5-dimethoxyphenyl)prop-2-enamide = ({4-[N-(3-aminopropyl)-3-(4-hydroxy-3,5-dimethoxyphenyl)prop-2-enamido]-1-[(3-aminopropyl)amino]butan-2-yl}oxy)sulfonic acid
N-(3-aminopropyl)-N-{4-[(3-aminopropyl)amino]-2-hydroxybutyl}-3-(4-hydroxy-3,5-dimethoxyphenyl)prop-2-enamide = 6-(4-{2-[(3-aminopropyl)({4-[(3-aminopropyl)amino]-2-hydroxybutyl})carbamoyl]eth-1-en-1-yl}-2,6-dimethoxyphenoxy)-3,4,5-trihydroxyoxane-2-carboxylic acid
N-(3-aminopropyl)-N-{4-[(3-aminopropyl)amino]-2-hydroxybutyl}-3-(4-hydroxy-3,5-dimethoxyphenyl)prop-2-enamide = (4-{2-[(3-aminopropyl)({4-[(3-aminopropyl)amino]-2-hydroxybutyl})carbamoyl]eth-1-en-1-yl}-2,6-dimethoxyphenyl)oxidanesulfonic acid
N-(3-aminopropyl)-N-{4-[(3-aminopropyl)amino]-2-hydroxybutyl}-3-(4-hydroxy-3,5-dimethoxyphenyl)prop-2-enamide = ({1-[N-(3-aminopropyl)-3-(4-hydroxy-3,5-dimethoxyphenyl)prop-2-enamido]-4-[(3-aminopropyl)amino]butan-2-yl}oxy)sulfonic acid